MNXR117545: agarohexaose alpha-agarase

Reaction: agarotriose (MNXM10609) + neoagarotriose (MNXM19838) = agarohexaose (MNXM15774) + H2O (WATER)
Mass and charge balanced.
EC numbers: 3.2.1.158 (alpha-agarase)

The same reaction in each source database:
- MetaCyc RXN-12425: agarohexaose + H2O => agarotriose + neoagarotriose
- ModelSEED rxn22892 (agarohexaose alpha-agarase; RXN-12425.c): H2O + agarohexaose = agarotriose + neoagarotriose
- ModelSEED rxn22893 (agarohexaose alpha-agarase; RXN-12425.e): H2O + agarohexaose = agarotriose + neoagarotriose
